# SREBF1 (sterol regulatory element binding transcription factor 1)

Organism: Homo sapiens
Source: OmniPath curated transcription factor targets

Targets, with the resources that list them (186):
- FANK1: ENCODE-proximal
- SC5D: ENCODE-proximal
- PIP4P1: DoRothEA, ENCODE-proximal, ReMap
- WBP2: DoRothEA, ENCODE-proximal, ReMap
- NAT9 (N-acetyltransferase 9): ENCODE-proximal
- STRN3: ENCODE-proximal
- FDPS: CollecTRI, DoRothEA, ENCODE-proximal, ExTRI, NTNU.Curated, ReMap, TFactS, TRRUST; PMID 8798690, 9651391
- SCD: ARACNe-GTEx, CollecTRI, DoRothEA, ENCODE-proximal, ExTRI, KEGG, NTNU.Curated, ReMap, TFactS, TRRUST; PMID 10400691, 11414710, 16368743, 16943421, 18481202, 22279139, 23019225, 23221600
- AR: CollecTRI, DoRothEA, GEREDB, TRRUST; PMID 18245227, 20071336
- FASN: ARACNe-GTEx, CollecTRI, DoRothEA, DoRothEA-A, ENCODE-proximal, ExTRI, GEREDB, HOCOMOCO, JASPAR, KEGG, NTNU.Curated, ReMap, SIGNOR, TFactS, TRRUST; PMID 10520861, 10585876, 11082286, 11110846, 11287605, 11443121, 11530940, 11790787 and 29 more
- GPR3: KEGG
- SLCO4C1: ENCODE-proximal
- RSPH14: ENCODE-proximal
- C2orf76: DoRothEA, ENCODE-proximal, ReMap
- BAGE2: ENCODE-proximal
- ELOVL6: CollecTRI, DoRothEA, ExTRI, GEREDB, NTNU.Curated, ReMap, SIGNOR, TFactS; PMID 18226595
- PDE4DIP: ENCODE-proximal
- HOMEZ (homeobox and leucine zipper encoding): ENCODE-proximal
- WDR74: ENCODE-proximal
- RAB5B: DoRothEA, ENCODE-proximal, ReMap
- MRPS15: DoRothEA, ENCODE-proximal, ReMap
- CASP7: CollecTRI, DoRothEA, HTRI, HTRIdb; PMID 19323650
- RALGAPA1: ENCODE-proximal
- PMF1: ENCODE-proximal
- ZSWIM1: ENCODE-proximal
- CAV1: CollecTRI, DoRothEA, ExTRI, NTNU.Curated, TRRUST; PMID 10684646, 19808659, 22474125, 23592983
- TTC23L: ENCODE-proximal
- CYP51A1 (cytochrome P450 family 51 subfamily A member 1): CollecTRI, DoRothEA, ENCODE-proximal, ExTRI, NTNU.Curated, ReMap; PMID 10551787, 12145339, 16123160
- PABPN1: ENCODE-proximal
- JUND: DoRothEA, ENCODE-proximal, ReMap
- ORC3: ENCODE-distal
- BAGE4: ENCODE-proximal
- RBCK1: ENCODE-proximal
- CLCN6: DoRothEA, ENCODE-proximal, ReMap
- PRXL2A: ENCODE-proximal
- GTPBP2: ENCODE-distal
- H2AC7: ENCODE-proximal
- HMOX1: CollecTRI, DoRothEA, ExTRI, NTNU.Curated, TFactS, TRRUST; PMID 17452746
- ACACB: CollecTRI, DoRothEA, ExTRI, KEGG, NTNU.Curated, TRRUST; PMID 12764144
- PGP (phosphoglycolate phosphatase): DoRothEA, ENCODE-proximal, ReMap
- IDI1 (isopentenyl-diphosphate delta isomerase 1): DoRothEA, ENCODE-proximal, ReMap
- AP4S1: ENCODE-proximal
- ZNF805: ENCODE-distal
- UBAP2L: ENCODE-distal
- NOP9: ENCODE-proximal
- PCM1: ENCODE-proximal
- APOA5: CollecTRI, DoRothEA, ExTRI, GEREDB, NTNU.Curated, TRRUST; PMID 15317819, 16448983
- PPARG: CollecTRI, DoRothEA, ExTRI, GEREDB, NTNU.Curated, TRRUST; PMID 10409739, 12488352, 18065496, 18620774, 19470430, 19811452
- NR0B2: CollecTRI, DoRothEA, ExTRI, NTNU.Curated, TFactS, TRRUST; PMID 15123650
- DHRS2: ENCODE-proximal
- IPO4: ENCODE-proximal
- PCSK9: CollecTRI, DoRothEA, ENCODE-proximal, ExTRI, NTNU.Curated, SIGNOR, TRRUST; PMID 16407292, 17921436
- BCL2L1: CollecTRI, DoRothEA, TRRUST; PMID 16091421
- PGD: CollecTRI, DoRothEA, ENCODE-proximal, GEREDB, ReMap; PMID 15896329
- TRAPPC6B: ENCODE-proximal
- MMAB: ARACNe-GTEx, DoRothEA, ENCODE-proximal, ReMap
- FBXO31: DoRothEA, ENCODE-proximal, ReMap
- ACAT2: CollecTRI, DoRothEA, ENCODE-proximal, TFactS; PMID 12145168
- APOB: ENCODE-proximal
- RIMOC1: ENCODE-proximal
- ICAM5: ENCODE-distal
- PLA2G6: DoRothEA, ENCODE-proximal, ReMap
- GMPR2: ENCODE-proximal
- ABHD4 (abhydrolase domain containing 4, N-acyl phospholipase B): ENCODE-proximal
- HIF1A: DoRothEA, ENCODE-proximal, ReMap
- NEU1 (neuraminidase 1): DoRothEA, ENCODE-proximal, ReMap
- ZNF584: DoRothEA, ENCODE-proximal, ReMap
- NPC1L1: ENCODE-proximal
- ZNF775 (zinc finger protein 775): ENCODE-proximal
- PIKFYVE: ENCODE-proximal
- LPIN1: CollecTRI, DoRothEA, ExTRI, GEREDB, JASPAR, KEGG, NTNU.Curated, TRRUST; PMID 19553673, 21953514
- TMEM135: DoRothEA, ENCODE-proximal, ReMap
- GALNS: ENCODE-proximal
- RIPOR3: ENCODE-distal
- LDLR: CollecTRI, DoRothEA, ENCODE-proximal, ExTRI, JASPAR, NTNU.Curated, ReMap, TFactS, TRRUST; PMID 10224053, 12180145, 14998783, 16153721, 22153697, 7597088, 8402897, 8636148 and 1 more
- MVK: ARACNe-GTEx, CollecTRI, DoRothEA, ENCODE-proximal, GEREDB, ReMap; PMID 17550979
- ZNF587: ENCODE-distal
- ZNF718 (zinc finger protein 718): ENCODE-proximal
- TF: ENCODE-proximal
- SND1 (staphylococcal nuclease and tudor domain containing 1): CollecTRI, SIGNOR; PMID 29296233
- LSS: ENCODE-proximal
- SLC71A1: DoRothEA, ENCODE-proximal, ReMap
- LRP1: CollecTRI, DoRothEA, DoRothEA-A, ExTRI, HTRI, HTRIdb, NTNU.Curated, SIGNOR, TFactS, TRRUST; PMID 20980003
- SGK2: ENCODE-proximal
- JPH4: ENCODE-proximal
- C1orf159: DoRothEA, ENCODE-proximal, ReMap
- PKM: CollecTRI, SIGNOR; PMID 16308421, 20577053
- PPIA: DoRothEA, ENCODE-proximal, ReMap
- ICAM4: ENCODE-distal
- ACIN1: ENCODE-proximal
- BAGE5: ENCODE-proximal
- NGDN: ENCODE-proximal
- SCFD1: ENCODE-proximal
- SLC25A3: DoRothEA, ENCODE-proximal, ReMap
- MAP1LC3B: DoRothEA, ENCODE-proximal, ReMap
- MSMO1: DoRothEA, ENCODE-proximal, ReMap
- H2BC6: ENCODE-proximal
- ANKRD30BL: ENCODE-proximal
- H3C3: ENCODE-proximal
- UBASH3A: ENCODE-distal
- APOA2: CollecTRI, ENCODE-proximal, ExTRI, NTNU.Curated; PMID 10364076
- HK2: CollecTRI, DoRothEA, DoRothEA-A, ExTRI, HTRI, HTRIdb, NTNU.Curated, TRRUST; PMID 14747281, 15627654
- MICA: DoRothEA, ENCODE-proximal, ReMap
- IRS2: CollecTRI, DoRothEA, ExTRI, NTNU.Curated, TFactS, TRRUST; PMID 15881188, 16091421
- DHCR7: CollecTRI, DoRothEA, ENCODE-proximal, ReMap, TFactS; PMID 11279217
- HMGCS1: CollecTRI, DoRothEA, ENCODE-proximal, ReMap, TFactS; PMID 9651391
- ZNFX1: ENCODE-proximal
- IDH1: CollecTRI, DoRothEA, ExTRI, NTNU.Curated, ReMap, SIGNOR; PMID 12923220, 23011765
- DHCR24: ENCODE-proximal
- FOXJ1: ENCODE-proximal
- SRP54: ENCODE-proximal
- THRSP: CollecTRI, DoRothEA, TFactS, TRRUST; PMID 11448969, 22672904
- FABP6: CollecTRI, DoRothEA, ExTRI, GEREDB, JASPAR, NTNU.Curated, TRRUST; PMID 11684682, 12479580, 14572640
- MTRNR2L1: ENCODE-proximal
- ZBTB40: DoRothEA, ENCODE-proximal, ReMap
- LRPPRC (leucine rich pentatricopeptide repeat containing): ENCODE-distal
- TMEM14C: ENCODE-proximal
- HES6: ENCODE-proximal
- SLC38A12: ENCODE-proximal
- SCD5: CollecTRI, DoRothEA, ExTRI, KEGG, NTNU.Curated, TRRUST; PMID 10400691, 22510410, 9705348
- KHDC4: ENCODE-distal
- AJUBA: ENCODE-proximal
- ACOT1: ENCODE-proximal
- FOXK2: DoRothEA, ENCODE-proximal, ReMap
- ACSS2: CollecTRI, DoRothEA, ENCODE-proximal, ReMap, TFactS; PMID 11435428
- MTHFR: DoRothEA, ENCODE-proximal, ReMap
- DAD1: ENCODE-proximal
- SREBF2 (sterol regulatory element binding transcription factor 2): CollecTRI, DoRothEA, ENCODE-proximal, GEREDB, JASPAR, ReMap; PMID 11278785, 14702347, 16282353, 9786926
- LZTFL1: DoRothEA, ENCODE-proximal, HOCOMOCO, ReMap
- PRMT5: ENCODE-proximal
- PTPN1: ENCODE-proximal
- PPP1R7 (protein phosphatase 1 regulatory subunit 7): DoRothEA, ENCODE-proximal, ReMap
- UBAC1: ENCODE-distal
- FDFT1: CollecTRI, DoRothEA, ENCODE-proximal, ExTRI, JASPAR, NTNU.Curated, ReMap, TFactS, TRRUST; PMID 11008488, 11111077, 18413311, 9575211, 9748295
- HOXB9: ENCODE-distal
- STARD4: DoRothEA, ENCODE-proximal, ReMap
- MGME1: ENCODE-proximal
- PDX1: CollecTRI, DoRothEA, ExTRI, GEREDB, NTNU.Curated, TRRUST; PMID 16091421, 16644917, 21652712
- CYB5B: DoRothEA, ENCODE-proximal, ReMap
- ACSL3: DoRothEA, ENCODE-proximal, ReMap
- PANK3: DoRothEA, ENCODE-proximal, ReMap
- SNX5: ENCODE-proximal
- HSD17B12: ENCODE-proximal
- NBPF1: ENCODE-proximal
- RBM39: ENCODE-proximal
- CCL20: ENCODE-proximal
- DBI: CollecTRI, DoRothEA, ENCODE-proximal, ExTRI, NTNU.Curated, ReMap; PMID 15611101, 16055366, 16411019
- NFKBIA: ENCODE-proximal
- EMC9: ENCODE-proximal
- ZNF460: ENCODE-distal
- DHRS1: ENCODE-proximal
- BAGE3: ENCODE-proximal
- TMEM97: ENCODE-proximal
- SHMT2: DoRothEA, ENCODE-proximal, ReMap
- FAS: CollecTRI, DoRothEA, KEGG, TRRUST; PMID 12531699, 18420801, 20173757, 9300785
- DCAF11: DoRothEA, ENCODE-proximal, ReMap
- PKLR: CollecTRI, ENCODE-distal, ENCODE-proximal, GEREDB, TFactS; PMID 12177166, 14985368
- PCK1: CollecTRI, DoRothEA, ExTRI, GEREDB, NTNU.Curated, TFactS, TRRUST; PMID 11443121, 14722127, 14744869
- BAGE: ENCODE-proximal
- NANP: DoRothEA, ENCODE-proximal, ReMap
- THTPA: ENCODE-proximal
- FADS2: ARACNe-GTEx, CollecTRI, DoRothEA, ENCODE-proximal, ExTRI, NTNU.Curated, ReMap; PMID 11792729, 12147235
- COXFA4L2 (cytochrome c oxidase hypoxia associated subunit FA4L2): ENCODE-proximal
- H2AC6: ENCODE-proximal
- C14orf119 (chromosome 14 open reading frame 119): ENCODE-proximal
- PSMA6: ENCODE-proximal
- HMGCR: CollecTRI, DoRothEA, ENCODE-proximal, ExTRI, NTNU.Curated, ReMap, TFactS; PMID 18413311, 9651391
- SQLE: CollecTRI, DoRothEA, ENCODE-proximal, ReMap, TFactS; PMID 12083769, 17027328
- ZNF595: ENCODE-proximal
- FADS1: CollecTRI, DoRothEA, ENCODE-proximal, GEREDB, ReMap, TFactS; PMID 11792729
- ZNF497: ENCODE-proximal
- PNN: DoRothEA, ENCODE-proximal, ReMap
- ZNF219: DoRothEA, ENCODE-proximal, ReMap
- NHERF1: ENCODE-proximal
- REG3A: KEGG
- CETP: CollecTRI, DoRothEA, DoRothEA-A, ExTRI, GEREDB, HTRI, HTRIdb, NTNU.Curated, TFactS, TRRUST; PMID 10393213, 9712863
- FOXN2: DoRothEA, ENCODE-proximal, ReMap
- ACACA: ARACNe-GTEx, CollecTRI, DoRothEA, ENCODE-proximal, ExTRI, HOCOMOCO, KEGG, NTNU.Curated, ReMap, SIGNOR, TFactS; PMID 11907029, 11994399, 12871210, 20139635, 22279139, 23300015
- CIC: CollecTRI, DoRothEA, ExTRI, NTNU.Curated, ReMap, TRRUST; PMID 17350599, 18795892, 21820077
- ADIPOR2: DoRothEA, ENCODE-proximal, ReMap
- FBXO33: DoRothEA, ENCODE-proximal, ReMap
- STX5: ENCODE-proximal
- MVD: ARACNe-GTEx, DoRothEA, ENCODE-proximal, ReMap
- HNRNPC (heterogeneous nuclear ribonucleoprotein C): ENCODE-proximal
- ACLY: ARACNe-GTEx, CollecTRI, DoRothEA, ENCODE-proximal, ExTRI, NTNU.Curated, ReMap, SIGNOR, TFactS, TRRUST; PMID 10777536, 10801800, 11994399
- GGT7: ENCODE-proximal
